Pathway figure: KEGG signaling pathway of arginine and proline metabolism
Paper: Dynamic proteomic changes and ultrastructural insights into Pochonia chlamydosporia’s parasitism of Parascaris equorum eggs. Luyao Hao, et al. Front Cell Infect Microbiol. 2025;15(NA). PMC12405259, F7

Caption: KEGG signaling pathway of arginine and proline metabolism. Proteins labeled in red are significantly upregulated
